Causal activity model. Organism: Danio rerio.

1. activity of foxm1 [PMID 39761737]
   is causally upstream of or within step 2 (regulation of neuron differentiation) [PMID 39761737]

2. regulation of neuron differentiation
   occurs in: statoacoustic (VIII) ganglion [PMID 39761737]

Gene products: foxm1

Model: regulation of neuron differentiation enabled by foxm1 Drer